EC 1.1.1.64: testosterone 17beta-dehydrogenase (NADP+) (BRENDA) (part 3 of 4)
Reaction: testosterone + NADP+ = androstenedione + NADPH + H+

IC50 (continued):
- 0.0027 mM for 2,5-diphenyl-p-benzoquinone (IC50: 0.0027 mM, reduction of androstenedione); Homo sapiens [Poirier 2003]
- 0.0028 mM for (3,6-dihydropyridin-1(2H)-yl)(1H-indol-2-yl)methanone (pH 6.0, 22°C); Homo sapiens [Amano 2015]
- 0.00286 mM for 1-(4-hydroxyphenyl)-nonan-1-one (IC50: 0.00286 mM); Rattus norvegicus [Lota 2006]
- 0.0029 mM for 3-pentyl-2-[[(pyridin-2-yl)methyl]sulfanyl]-7-(pyrrolidine-1-carbonyl)quinazolin-4(3H)-one (pH 6.0, 22°C); Homo sapiens [Amano 2015]
- 0.00343 mM for (-)-gossypol (in PBS buffer, pH 7.2); Rattus norvegicus [Hu 2009]
- 0.0037 mM for indomethacin (pH 7.4, 37°C, determined with the reduction of androstenedione to testosterone assay); Homo sapiens [Skarydova 2014]
- 0.00497 mM for 1-(4-hydroxyphenyl)-pentan-1-one (IC50: 0.00497 mM); Rattus norvegicus [Lota 2006]
- 0.0052 mM for 2-[[(3-hydroxyphenyl)carbonyl]amino]-4,5-dimethoxybenzoic acid (pH 7.0, temperature not specified in the publication); Homo sapiens [Sinreih 2012]
- 0.00546 mM for 3a-phenyl-2,3,3a,4-tetrahydro-1H-pyrrolo[1,2-a]benzimidazol-1-one (pH 7.0, temperature not specified in the publication); Homo sapiens [Brozic 2012]
- 0.0057 mM for phenyl-p-benzoquinone (IC50: 0.0057 mM, reduction of androstenedione); Homo sapiens [Poirier 2003]
- 0.0058 mM for (2E)-3-[4-(methylsulfanyl)phenyl]-2-[4-(methylsulfonyl)phenyl]prop-2-enoic acid (pH not specified in the publication, temperature not specified in the publication); Homo sapiens [Gazvoda 2013]
- 0.0064 mM for 2-methylcinnamic acid (IC50: 0.0064 mM); Homo sapiens [Brozic 2006]
- 0.00652 mM for 1-(4-hydroxyphenyl)-octan-1-one (IC50: 0.00652 mM); Rattus norvegicus [Lota 2006]
- 0.007 mM for 3-(4-Fluoro-2-methyl-benzyl)-7-hydroxy-chroman-4-one (IC50: 0.007 mM, reduction of androstenedione); Homo sapiens [Poirier 2003]
- 0.00755 mM for 1-(4-hydroxyphenyl)-undeca-1-one (IC50: 0.00755 mM); Rattus norvegicus [Lota 2006]
- 0.0077 mM for Stylopine (pH 7.4, 37°C, determined with the reduction of androstenedione to testosterone assay); Homo sapiens [Skarydova 2014]
- 0.0082 mM for dicyclohexyl phthalate (isoform 17beta-hydroxysteroid dehydrogenase type 3, pH 7.4, 37°C); Homo sapiens [Yuan 2012]
- 0.0083 mM for 3-(4-Bromo-2-methyl-benzyl)-7-hydroxy-chroman-4-one (IC50: 0.0083 mM, reduction of androstenedione); Homo sapiens [Poirier 2003]
- 0.009 mM for 7-hydroxyflavone (IC50: 0.009 mM, reduction of androstenedione); Homo sapiens [Poirier 2003]
- 0.0091 mM for (RS)-3(2,3,3-triphenyl-prop-2-enoxycarbonyl)-3(prop-2-ynyl)pyrrolidine-2,5-dione (IC50: 0.0091 mM, reduction of androstenedione); Homo sapiens [Poirier 2003]
- 0.00915 mM for (RS)-3(2,3,3-triphenyl-prop-2-enoxycarbonyl)-3(prop-2-ynyl)pyrrolidine-2,5-dione (IC50: 0.00915 mM); Homo sapiens [le Lain 2002]
- 0.0093 mM for baicalein (IC50: 0.0093 mM, reduction of androstenedione); Homo sapiens [Poirier 2003]
- 0.0108 mM for Biochanin A (IC50: 0.0108 mM, reduction of androstenedione); Homo sapiens [Poirier 2003]
- 0.01093 mM for (+)-gossypol (in PBS buffer, pH 7.2); Rattus norvegicus [Hu 2009]
- 0.0122 mM for canadine (pH 7.4, 37°C, determined with the oracin to dihydrooracin assay); Homo sapiens [Skarydova 2014]
- 0.0134 mM for (2E)-3-(4-methylphenyl)-2-[4-(methylsulfonyl)phenyl]prop-2-enoic acid (pH not specified in the publication, temperature not specified in the publication); Homo sapiens [Gazvoda 2013]
- 0.0136 mM for (2E)-3-(4-bromophenyl)-2-[4-(methylsulfonyl)phenyl]prop-2-enoic acid (pH not specified in the publication, temperature not specified in the publication); Homo sapiens [Gazvoda 2013]
- 0.0136 mM for (2E)-3-(4-ethylphenyl)-2-[4-(methylsulfonyl)phenyl]prop-2-enoic acid (pH not specified in the publication, temperature not specified in the publication); Homo sapiens [Gazvoda 2013]
- 0.01802 mM for 1-(4-hydroxyphenyl)-hexan-1-one (IC50: 0.01802 mM); Rattus norvegicus [Lota 2006]
- 0.0233 mM for bis(2-butoxyethyl) phthalate (isoform 17beta-hydroxysteroid dehydrogenase type 3 , pH 7.4, 37°C); Homo sapiens [Yuan 2012]
- 0.0247 mM for dicyclohexyl phthalate (isoform 3beta-hydroxysteriod dehydrogenase, pH 7.4, 37°C); Rattus norvegicus [Yuan 2012]
- 0.0255 mM for dicyclohexyl phthalate (isoform 3beta-hydroxysteriod dehydrogenase, pH 7.4, 37°C); Homo sapiens [Yuan 2012]
- 0.029 mM for canadine (pH 7.4, 37°C, determined with the reduction of androstenedione to testosterone assay); Homo sapiens [Skarydova 2014]
- 0.0302 mM for bis(2-butoxyethyl) phthalate (isoform 17beta-hydroxysteroid dehydrogenase type 3 , pH 7.4, 37°C); Rattus norvegicus [Yuan 2012]
- 0.0421 mM for (RS)-3(3'-phenylpropoxycarbonyl)-3(prop-2-ynyl)pyrrolidine-2,5-dione (IC50: 0.0421 mM); Homo sapiens [le Lain 2002]
- 0.043 mM for 3-trifluoromethylcinnamic acid (IC50: 0.043 mM); Homo sapiens [Brozic 2006]
- 0.049 mM for 3,4,5-trimethoxycinnamic acid (IC50: 0.049 mM); Homo sapiens [Brozic 2006]
- 0.05 mM for Cinnamic acid (IC50: 0.050 mM); Homo sapiens [Brozic 2006]
- 0.0503 mM for bis(2-butoxyethyl) phthalate (isoform 3beta-hydroxysteriod dehydrogenase , pH 7.4, 37°C); Homo sapiens [Yuan 2012]
- 0.06052 mM for 1-(4-hydroxyphenyl)-pentan-1-one (IC50: 0.06052 mM); Rattus norvegicus [Lota 2006]
- 0.06698 mM for 7-hydroxyflavone (IC50: 0.06698 mM); Rattus norvegicus [Lota 2006]
- 0.0762 mM for clomiphene (IC50: 0.0762 mM); Homo sapiens [le Lain 2002]
- 0.0784 mM for 1-(4-hydroxyphenyl)-heptan-1-one (IC50: 0.0784 mM); Rattus norvegicus [Lota 2006]
- 0.0825 mM for bis(2-butoxyethyl) phthalate (isoform 3beta-hydroxysteriod dehydrogenase , pH 7.4, 37°C); Rattus norvegicus [Yuan 2012]
- 0.08951 mM for 1-(4-hydroxyphenyl)-butan-1-one (IC50: 0.08951 mM); Rattus norvegicus [Lota 2006]
- 0.09 mM for dicyclohexyl phthalate (isoform 17beta-hydroxysteroid dehydrogenase type 3, pH 7.4, 37°C); Rattus norvegicus [Yuan 2012]
- 0.098 mM for tamoxifen (IC50: 0.098 mM, time-dependent and irreversible); Homo sapiens [le Lain 2002]
- 0.1 mM for 3-cyclohexylpropanoic acid (weak inhibition, IC50: 0.1 mM, above); Homo sapiens [Brozic 2006]
- 0.15056 mM for 1-(4-hydroxyphenyl)-propan-1-one (IC50: 0.15056 mM); Rattus norvegicus [Lota 2006]
- 0.18592 mM for baicalein (IC50: 0.18592 mM); Rattus norvegicus [Lota 2006]
- 1.70892 mM for 1-(4-hydroxyphenyl)-ethanone (IC50: 1.70892 mM); Rattus norvegicus [Lota 2006]

KM:
- the KM-values for R80 mutant enzymes are higher than the Km-value of the wild-type enzyme: for R80K 3.5fold, for R80L 21.6fold, for R80M 90.7fold, for R80Q 61.5fold, for R80Y 61.5fold, for R80Y 85.1fold, for R80I 80fold; Homo sapiens [McKeever 2002]
- 0.0007 mM for androstenedione; Homo sapiens [Baker 1995]
- 0.001 mM for androstenedione; Homo sapiens, Rattus norvegicus [Poirier 2003]
- 0.0015 mM for testosterone (enzyme activity in cell-free homogenate, approximate value); Homo sapiens [Oshima 1973]
- 0.0031 mM for 4-oxo-2-nonenal (pH 7.4, 25°C); Homo sapiens [Matsunaga 2013]
- 0.0033 mM for estrone; Homo sapiens [Baker 1995]
- 0.0046 mM for NADP+; Sus scrofa [Inano 1975]
- 0.0067 mM for 17beta-hydroxy-5beta-androstane-3-one; Cavia porcellus [Kageura 1977]
- 0.0083 mM for NADPH; Sus scrofa [Tamaoki 1975]
- 0.0108 mM for NADPH; Sus scrofa [Inano 1975]
- 0.011 mM for 5beta-androstane-3alpha,17beta-diol; Cavia porcellus [Kageura 1977]
- 0.011 mM for NADP+; Cavia porcellus [Villee 1960]
- 0.011 mM for NADPH; Sus scrofa [Inano 1986]
- 0.014 mM for NADP+ (isoenzyme 2); Cavia porcellus [Hara 1985]
- 0.023 mM for 5alpha-androstane-3alpha,17beta-diol; Cavia porcellus [Kageura 1977]
- 0.025 mM for NADP+ (isoenzyme 1); Cavia porcellus [Hara 1985]
- 0.027 mM for testosterone; Cavia porcellus [Kageura 1977]
- 0.029 mM for 5beta-androstane-3beta,17beta-diol; Cavia porcellus [Kageura 1977]
- 0.04 mM for androstenedione; Sus scrofa [Tamaoki 1975]
- 0.047 mM for NADP+; Cavia porcellus [Kageura 1977]
- 0.053 mM for 19-nortestosterone; Cavia porcellus [Kageura 1977]
- 0.0596 mM for testosterone (enzyme activity in microsomal fraction after centrifugation); Cavia porcellus [Endahl 1960]
- 0.077 mM for 17beta-hydroxy-5alpha-androstane-3-one; Cavia porcellus [Kageura 1977]
- 0.1012 mM for NAD+; Sus scrofa [Inano 1975]
- 0.177 mM for NADH; Sus scrofa [Inano 1986, Inano 1975]
- 0.27 mM for testosterone; Cavia porcellus [Villee 1960]
- 0.47 mM for benzene dihydrodiol (isoenzyme 1); Cavia porcellus [Hara 1985]
- 6.7 mM for benzene dihydrodiol (isoenzyme 2); Cavia porcellus [Hara 1985]

kcat:
- 0.148 s-1 for 4-oxo-2-nonenal (pH 7.4, 25°C); Homo sapiens [Matsunaga 2013]

kcat/KM:
- 47.8 mM-1 s-1 for 4-oxo-2-nonenal (pH 7.4, 25°C); Homo sapiens [Matsunaga 2013]

Specific activity:
- 0.0033 µmol/min/mg (enzyme activity in smooth-surfaced microsomes); Rattus norvegicus [Tamaoki 1975]
- 0.647 µmol/min/mg (newly discovered isoenzyme); Cavia porcellus [Kageura 1977]
- 145 µmol/min/mg; Cavia porcellus [Villee 1960]
- 2.316 µmol/min/mg (classical enzymes); Cavia porcellus [Kageura 1977]
- 67.7 µmol/min/mg; Sus scrofa [Tamaoki 1975, Inano 1974]
- 96.5 µmol/min/mg (enzyme activity in microsomal fraction after centrifugation); Cavia porcellus [Endahl 1960]

Function:
- drug target (since 17beta-HSD3 plays a central role in testosterone production, it is a promising therapeutic target to reduce the circulating level of androgens and to suppress androgen-sensitive tumor proliferation); Homo sapiens [Ning 2017]
- drug target (the enzyme is a potential therapeutic target for hormone-dependent prostate cancer); Homo sapiens [Cheng 2020]
- evolution (the enzyme belongs to the AKR1C subfamily, the members of which catalyze the reduction of ketosteroids and ketoprostaglandins); Homo sapiens [Amano 2015]
- malfunction (AKR1C3 knockdown is accomplished in cultured adrenal cells (H295R) using small interfering RNA. Decreasing adrenal cell expression of AKR1C3 mRNA and protein inhibit testosterone production in the H295R adrenal cell line); Homo sapiens [Nakamura 2009]
- malfunction (enzyme inhibition results in reduced cell proliferation); Homo sapiens [Djigoue 2015]
- malfunction (mutations of HSD17B3 genes cause a 46,XY disorder of sexual development (46,XY DSD) as a result of low testosterone production); Homo sapiens [Yazawa 2020]
- metabolism (enzyme 17beta-HSD3 acts in the last step of the biosynthesis of testosterone); Homo sapiens [Djigoue 2015]
- metabolism (last step of testosterone biosynthesis); Homo sapiens [Cheng 2020]
- metabolism (the enzyme catalyzes the last step in the biosynthesis of the potent androgen testosterone (T), by stereoselectively reducing the C17 ketone of 4-androstene-3,17-dione (4-dione), with NADPH as cofactor); Rattus norvegicus, Homo sapiens [Roy 2015]
- physiological function (AKR1C3 is an important human enzyme that participates in the reduction of steroids and prostaglandins, which leads to proliferative signalling. In addition, this enzyme also participates in the biotransformation of xenobiotics, such as drugs and procarcinogens. AKR1C3 is involved in the development of both hormone-dependent and hormone-independent cancers and confers cell resistance to anthracyclines. Role ofAKR1C3in hormone-dependent (e.g., breast, prostate and endometrium) and hormone-independent (e.g., lung, brain, and kidney) cancers); Homo sapiens [Skarydova 2014]
- physiological function (exposure of HCT-15 cells to cisplatin results in aquisition of cisplatin resistance and concomitant induction of isoform AKR1C3 and aldo-keto reductase AKR1C1 expression. The resistance lowers the sensitivity toward cellular damages evoked by oxidative stress-derived aldehydes, 4-hydroxy-2-nonenal and 4-oxo-2-nonenal that are detoxified by AKR1C1 and AKR1C3. Overexpression of AKR1C1 or AKR1C3 in the parental HCT15 cells mitigates the cytotoxicity of the aldehydes and cisplatin. Knockdown of both AKR1C1 and AKR1C3 in the resistant cells or treatment of the cells with specific inhibitors of the aldo-keto reductases increases the sensitivity to ciplatin toxicity); Homo sapiens [Matsunaga 2013]
- physiological function (in LNCaP and LNCaP-AKR1C3 cells overexpressing isoform AKR1C3, metabolism proceeds via 5alpha-reduction to form 5alpha-androstane-3,17-dione and then (epi)androsterone-3-glucuronide. LNCaP-AKR1C3 cells make significantly higher amounts of testosterone-17beta-glucuronide. When 5alpha-reductase is inhibited by finasteride, the production of testosterone-17beta-glucuronide is further elevated in LNCaP-AKR1C3 cells. When AKR1C3 activity is inhibited with indomethacin the production of testosterone-17beta-glucuronide is significantly decreased. 4-Androstene-3,17-dione treatment stimulates cell proliferation in both cell lines. LNCaP-AKR1C3 cells are resistant to the growth inhibitory properties of finasteride, consistent with the diversion of 4-androstene-3,17-dione metabolism from 5alpha-reduced androgens to increased formation of testosterone); Homo sapiens [Byrns 2012]
- physiological function (isoform 17beta-HSD3-dependent reduction of 4-androstene-3,17-dione is affected by neither coexpression with 11beta-HSD1, EC 1.1.1.146, nor overexpression or knock-down of hexose-6-phosphate dehydrogenase. Knock-down of glucose-6-phosphate dehydrogenase decreases 17beta-HSD3 activity, indicating dependence on cytoplasmic NADPH. Cytoplasmic orientation of isoform 17beta-HSD3 and dependence on glucose-6-phosphate dehydrogenase-generated NADPH explain the lack of a direct functional coupling with the luminal 11beta-HSD1-mediated glucocorticoid metabolism); Homo sapiens [Legeza 2013]
- physiological function (the enzyme (HSD17B3) contributes to development of male sexual characteristics by converting androstenedione (A4) to testosterone); Homo sapiens [Yazawa 2020]
- physiological function (the two reactions 11beta-HSD1-dehydrogenase, EC 1.1.1.146, and 17beta-HSD3, EC 1.1.1.64, which utilize NADPH are competing for NADPH from the same cofactor pool. 11beta-HSD1-dehydrogenase serves as a NADPH-regenerating system that is tightly coupled in regulating 17beta-HSD3 reaction synthesizing testosterone. A cycle can exist whereby the NADPH produced by 11beta-HSD1 dehydrogenase can drive the reductase activity of 17beta-HSD3 and the NADP+ produced by 17beta-HSD3 and other enzymes involved in testosterone biosynthesis can drive the dehydrogenase activity of 11beta-HSD1); Rattus norvegicus [Latif 2011]

Expression:
- down-regulated (curcumin analog H10 inhibits the production of 17beta-HSD3 in vitro. It has no effect on the expression levels of 17beta-HSD3, 3betaHSD1, CYP17alpha1, CYP11alpha1, and STAR. H10 could serve as an effective inhibitor of 17beta-HSD3, which in turn would inhibit the biosynthesis of androgens and progression of prostate cancer); Homo sapiens [Cheng 2020]
- down-regulated (in thrombocythemia, a rare myeloproliferative disorder, 17beta-HSD3 is down-regulated about 4.5fold); Homo sapiens [Ning 2017]
- the expression of isoform AKR1C3 is reduced in both hyperplastic and carcinomatous endometrial epithelium (down-regulated); Homo sapiens [Zakharov 2010]
- up-regulated (exposure of HCT-15 cells to cisplatin results in aquisition of cisplatin resistance and concomitant induction of isoform AKR1C3 and aldo-keto reductase AKR1C1 expression); Homo sapiens [Matsunaga 2013]
- up-regulated (the enzyme (17beta-HSD3) is over-expressed in hormone-dependent prostate cancer. 17beta-HSD3 mRNA increases over 30fold in cancerous prostate biopsies and the enzyme is overexpressed 8fold in LuCaP-23 and LuCAP-35 cell lines, obtained from metastatic tissues of a patient resistant to castration therapy); Homo sapiens [Ning 2017]

Localisation:
- isoform 17beta-HSD3 shows a cytoplasmic orientation and dependence on glucose-6-phosphate dehydrogenase-generated NADPH; Homo sapiens [Legeza 2013]
- cytoplasm; Rattus norvegicus [Latif 2011]
- cytosol; Mus musculus, Cavia porcellus [Hara 1987, Hara 1985]
- cytosol (isozyme 17beta-HSD1); Homo sapiens [Moeller 2006]
- endoplasmic reticulum; Danio rerio [Mindnich 2005]
- microsome; Cavia porcellus, Homo sapiens, Sus scrofa, Canis lupus familiaris, Rattus norvegicus [Villee 1960, Baker 1995, Inano 1986, Endahl 1960, Poirier 2003, le Lain 2002, Lota 2006, Hu 2009, Djigoue 2013, Djigoue 2015, Roy 2015, Cheng 2020, Ning 2017]
- peroxisome (isozyme 17beta-HSD4); Homo sapiens [Moeller 2006]

Source tissue:
- no isoform AKR1C3 immunoreactivity in bronchial glands or alveolar pneumocytes and small cell carcinoma of the lung, only weak immunoreactivity in squamous epithelium of the gastrointestinal junction; Homo sapiens [Miller 2012]
- the enzyme is frequently upregulated in various cancers; Homo sapiens [Skarydova 2014]
- adenocarcinoma cell; Homo sapiens [Skarydova 2014]
- adrenal gland (predominantly expressed in the zona reticularis); Homo sapiens [Nakamura 2009]
- blood platelet; Homo sapiens [Ning 2017]
- brain (low activity in both sexes); Danio rerio [Mindnich 2005]
- colon; Homo sapiens [Matsunaga 2013]
- embryo (during embryogenesis the enzyme is present from the sphere stage until hatching); Danio rerio [Mindnich 2005]
- endometrial cancer cell line uniform, diffuse, and strong expression of isoform AKR1C3 in normal endometrial epithelium but not in endometrial stromal cells. The expression of AKR1C3 is reduced in both hyperplastic and carcinomatous endometrial epithelium; Homo sapiens [Zakharov 2010]
- endometrial gland uniform, diffuse, and strong expression of isoform AKR1C3 in normal endometrial epithelium but not in endometrial stromal cells. The expression of AKR1C3 is reduced in both hyperplastic and carcinomatous endometrial epithelium; Homo sapiens [Zakharov 2010]
- esophageal squamous cell carcinoma cell (positive AKR1C3 immunoreactivity is extensively present in both adenocarcinoma and squamous cell carcinoma arising from the lung and the gastroesophageal junction); Homo sapiens [Miller 2012]
- eye; Danio rerio [Mindnich 2005]
- gastroesophageal adenocarcinoma cell (positive AKR1C3 immunoreactivity is extensively present in both adenocarcinoma and squamous cell carcinoma arising from the lung and the gastroesophageal junction); Homo sapiens [Miller 2012]
- gastrointestinal tract (strong isoform AKR1C3 immunoreactivity in columnar epithelium but only weak immunoreactivity in squamous epithelium of the gastrointestinal junction); Homo sapiens [Miller 2012]
- HCT-116 cell; Homo sapiens [Skarydova 2014]
- HCT-15 cell; Homo sapiens [Matsunaga 2013]
- heart (expression in male, hardly detectable in female); Danio rerio [Mindnich 2005]
- HEK-293 cell; Homo sapiens [Khan 2004, McKeever 2002, Poirier 2003]
- intestine (expression in male, hardly detectable in female); Danio rerio [Mindnich 2005]
- kidney (expression in male, hardly detectable in female); Danio rerio [Mindnich 2005]
- LC-540 cell (stably overexpress 17beta-HSD3); Homo sapiens [Cheng 2020]
- Leydig cell; Rattus norvegicus [Parthasarathy 2008, Latif 2011]
- Leydig cell (17beta-HSD type 3 (HSD17B3) is expressed almost exclusively in testicular Leydig cells); Homo sapiens [Yazawa 2020]
- liver; Mus musculus, Cavia porcellus, Oryctolagus cuniculus, Danio rerio, Homo sapiens [Hara 1987, Villee 1960, Inano 1986, Hara 1985, Kageura 1977, Endahl 1960, Mindnich 2005, Nakamura 2009]
- liver (isozyme 17beta-HSD4); Homo sapiens [Moeller 2006]
- LNCaP cell; Homo sapiens [Byrns 2012, Djigoue 2015]
- lung (strong isoform AKR1C3 immunoreactivity in bronchial epithelium but not in bronchial glands or alveolar pneumocytes); Homo sapiens [Miller 2012]
- lung adenocarcinoma cell (positive AKR1C3 immunoreactivity is extensively present in both adenocarcinoma and squamous cell carcinoma arising from the lung and the gastroesophageal junction); Homo sapiens [Miller 2012]
- lung squamous cell carcinoma cell (positive AKR1C3 immunoreactivity is extensively present in both adenocarcinoma and squamous cell carcinoma arising from the lung and the gastroesophageal junction); Homo sapiens [Miller 2012]
- MCF-7 cell; Homo sapiens [Skarydova 2014]
- megakaryocyte; Homo sapiens [Ning 2017]
- muscle; Danio rerio [Mindnich 2005]
- ovary; Ovis aries, Homo sapiens [Inano 1986, Nakamura 2009]
- ovary (isozyme 17beta-HSD1); Homo sapiens [Moeller 2006]
- placenta (isozyme 17beta-HSD1); Homo sapiens [Moeller 2006]
- prostate; Homo sapiens [Byrns 2012, Amano 2015]
- prostate cancer cell; Rattus norvegicus, Homo sapiens [Djigoue 2013, Djigoue 2015]
- prostate cancer cell line; Homo sapiens [Day 2009]
- prostate gland cancer cell (the enzyme (17beta-HSD3) is over-expressed in hormone-dependent prostate cancer); Homo sapiens [Ning 2017]
- skin (expression in male, hardly detectable in female); Danio rerio [Mindnich 2005]
- spleen (expression in male, hardly detectable in female); Danio rerio [Mindnich 2005]
- squamous cell carcinoma cell (positive AKR1C3 immunoreactivity is extensively present in both adenocarcinoma and squamous cell carcinoma arising from the lung and the gastroesophageal junction); Homo sapiens [Miller 2012]
- testis; Homo sapiens, Sus scrofa, Rattus norvegicus, Canis lupus familiaris [Baker 1995, Geissler 1994, Inano 1980, Inano 1975, Tamaoki 1975, Inano 1974, Oshima 1973, Poirier 2003, le Lain 2002, Lota 2006, Hu 2009, Nakamura 2009, Yuan 2012, Djigoue 2013, Roy 2015, Cheng 2020, Ning 2017]

References:
[Hara 1987] Hara, A.; Nakayama, T.; Nakagawa, M.; Inoue, Y.; Tanabe, H.; Sawada, H. Kinetic and stereochemical studies on reaction mechanism of mouse liver 17beta-hydroxysteroid dehydrogenases (1987), J. Biochem., 102, 1585-1592.
[Villee 1960] Villee, C.A.; Spencer, J.M. Some properties of the pyridine nucleotide-specific 17beta-hydroxy steroid dehydrogenases of guinea pig liver (1960), J. Biol. Chem., 235, 3615-3619.
[Baker 1995] Baker, M.E. Unusual evolution of 11beta- and 17beta-hydroxysteroid dehydrogenases (1995), BioEssays, 18, 63-70.
[Geissler 1994] Geissler, W.M.; Davis, D.L.; Wu, L.; Bradshaw, K.D.; Patel, S.; Mendoca, B.B.; Elliston, K.O.; Wilson, J.D.; Russell, D.W.; Andersson, S. Male pseudohermaphroditism caused by mutations of testicular 17beta-hydroxysteroid dehydrogenase 3 (1994), Nature Genet., 7, 34-39.
[Inano 1986] Inano, H.; Tamaoki, B. Testicular 17beta-hydroxysteroid dehydrogenas: molecular properties and reaction mechanism (1986), Steroids, 48, 1-26.
[Hara 1985] Hara, A.; Hayashibara, M.; Nakayama, T.; Hasabe, K.; Usui, s.; Sawada, H. Guinea-pig liver testosterone 17beta-dehydrogenase (NADP+) and aldehyde reductase exhibit benzene dihydrodiol dehydrogenase activity (1985), Biochem. J., 225, 177-181.
[Inano 1980] Inano, H.; Tamaoki, B.; Hamana, K.; Nakagawa, H. Amino acid composition and immunochemical properties of porcine testicular 17beta-hydroxysteroid dehydrogenase (1980), J. Steroid Biochem., 13, 287-295.
[Kageura 1977] Kageura, E.; Toki, S. Purification and properties of a new testosterone 17beta-dehydrogenase (NADP+) from guinea-pig liver (1977), Biochem. J., 163, 401-407.
[Inano 1975] Inano, H.; Tamaoki, B. Relationship between steroids and pyridine nucleotides in the oxido-reduction catalyzed by the 17beta-hydroxysteroid dehydrogenase purified from the porcine testicular microsomal fraction (1975), Eur. J. Biochem., 53, 319-326.
[Tamaoki 1975] Tamaoki, B-i.; Inano, H. Testicular 17beta-hydroxysteroid dehydrogenase: its distribution, purification and properties (1975), J. Steroid Biochem., 6, 361-363.
[Inano 1974] Inano, H.; Tamaoki, B. Purificatition and properties of NADP-dependent 17beta-hydroxysteoid dehydrogenase solubilized from porcine-testicular microsomal fraction (1974), Eur. J. Biochem., 44, 13-23.
[Oshima 1973] Oshima, H.; Ochiai, K. On testicular 17beta-hydroxysteroid oxidoreductase product activation of testosterone formation from androstendione in vitro (1973), Biochim. Biophys. Acta, 306, 227-236.
[Endahl 1960] Endahl, G.L.; Kochakian, C.D.; Hamm, D. Separation of a triphosphopyridine nucleotide-specific from a diphosphopyridine nucleotide-specific 17beta-hydroxy-(testosterone)dehydrogenase of guinea-pig liver (1960), J. Biol. Chem., 235, 2792-2796.
[Khan 2004] Khan, N.; Sharma, K.K.; Andersson, S.; Auchus, R.J. Human 17beta-hydroxysteroid dehydrogenases types 1, 2, and 3 catalyze bi-directional equilibrium reactions, rather than unidirectional metabolism, in HEK-293 cells (2004), Arch. Biochem. Biophys., 429, 50-59.
[McKeever 2002] McKeever, B.M.; Hawkins, B.K.; Geissler, W.M.; Wu, L.; Sheridan, R.P.; Mosley, R.T.; Andersson, S. Amino acid substitution of arginine 80 in 17beta-hydroxysteroid dehydrogenase type 3 and its effect on NADPH cofactor binding and oxidation/reduction kinetics (2002), Biochim. Biophys. Acta, 1601, 29-37.
[Poirier 2003] Poirier, D. Inhibitors of 17beta-hydroxysteroid dehydrogenases (2003), Curr. Med. Chem., 10, 453-477.
[le Lain 2002] le Lain, R.; Barrell, K.J.; Saeed, G.S.; Nicholls, P.J.; Simons, C.; Kirby, A.; Smith, H.J. Some coumarins and triphenylethene derivatives as inhibitors of human testes microsomal 17beta-hydroxysteroid dehydrogenase (17beta-HSD type 3): further studies with tamoxifen on the rat testes microsomal enzyme (2002), J. Enzyme Inhib. Med. Chem., 17, 93-100.
[Lota 2006] Lota, R.K.; Dhanani, S.; Owen, C.P.; Ahmed, S. Synthesis, biochemical evaluation and rationalisation of the inhibitory activity of a series of 4-hydroxyphenyl ketones as potential inhibitors of 17beta-hydroxysteroid dehydrogenase type 3 (17beta-HSD3) (2006), Bioorg. Med. Chem. Lett., 16, 4519-4522.
[Mindnich 2005] Mindnich, R.; Haller, F.; Halbach, F.; Moeller, G.; Hrabe de Angelis, M.; Adamski, J. Androgen metabolism via 17beta-hydroxysteroid dehydrogenase type 3 in mammalian and non-mammalian vertebrates: comparison of the human and the zebrafish enzyme (2005), J. Mol. Endocrinol., 35, 305-316.
[Brozic 2006] Brozic, P.; Golob, B.; Gomboc, N.; Rizner, T.L.; Gobec, S. Cinnamic acids as new inhibitors of 17beta-hydroxysteroid dehydrogenase type 5 (AKR1C3) (2006), Mol. Cell. Endocrinol., 248, 233-235.
[Moeller 2006] Moeller, G.; Adamski, J. Multifunctionality of human 17beta-hydroxysteroid dehydrogenases (2006), Mol. Cell. Endocrinol., 248, 47-55.
[Parthasarathy 2008] Parthasarathy, C.; Balasubramanian, K. Effects of corticosterone deficiency and its replacement on Leydig cell steroidogenesis (2008), J. Cell. Biochem., 104, 1671-1683.
[Hu 2009] Hu, G.X.; Zhou, H.Y.; Li, X.W.; Chen, B.B.; Xiao, Y.C.; Lian, Q.Q.; Liang, G.; Kim, H.H.; Zheng, Z.Q.; Hardy, D.O.; Ge, R.S. The (+)- and (-)-gossypols potently inhibit both 3beta-hydroxysteroid dehydrogenase and 17beta-hydroxysteroid dehydrogenase 3 in human and rat testes (2009), J. Steroid Biochem. Mol. Biol., 115, 14-19.
[Day 2009] Day, J.M.; Tutill, H.J.; Foster, P.A.; Bailey, H.V.; Heaton, W.B.; Sharland, C.M.; Vicker, N.; Potter, B.V.; Purohit, A.; Reed, M.J. Development of hormone-dependent prostate cancer models for the evaluation of inhibitors of 17beta-hydroxysteroid dehydrogenase type 3 (2009), Mol. Cell. Endocrinol., 301, 251-258.
[Nakamura 2009] Nakamura, Y.; Hornsby, P.; Casson, P.; Morimoto, R.; Satoh, F.; Xing, Y.; Kennedy, M.; Sasano, H.; Rainey, W. Type 5 17ß-hydroxysteroid dehydrogenase (AKR1C3) contributes to testosterone production in the adrenal reticularis (2009), J. Clin. Endocrinol. Metab., 94, 2192-2198.
[Sinreih 2012] Sinreih, M.; Sosic, I.; Beranic, N.; Turk, S.; Adeniji, A.O.; Penning, T.M.; Rizner, T.L.; Gobec, S. N-Benzoyl anthranilic acid derivatives as selective inhibitors of aldo-keto reductase AKR1C3 (2012), Bioorg. Med. Chem. Lett., 22, 5948-5951.
[Yuan 2012] Yuan, K.; Zhao, B.; Li, X.W.; Hu, G.X.; Su, Y.; Chu, Y.; Akingbemi, B.T.; Lian, Q.Q.; Ge, R.S. Effects of phthalates on 3beta-hydroxysteroid dehydrogenase and 17beta-hydroxysteroid dehydrogenase 3 activities in human and rat testes (2012), Chem. Biol. Interact., 195, 180-188.
[Matsunaga 2013] Matsunaga, T.; Hojo, A.; Yamane, Y.; Endo, S.; El-Kabbani, O.; Hara, A. Pathophysiological roles of aldo-keto reductases (AKR1C1 and AKR1C3) in development of cisplatin resistance in human colon cancers (2013), Chem. Biol. Interact., 202, 234-242.
[Legeza 2013] Legeza, B.; Balazs, Z.; Nashev, L.G.; Odermatt, A. The microsomal enzyme 17beta-hydroxysteroid dehydrogenase 3 faces the cytoplasm and uses NADPH generated by glucose-6-phosphate dehydrogenase (2013), Endocrinology, 154, 205-213.
[Gazvoda 2013] Gazvoda, M.; Beranic, N.; Turk, S.; Burja, B.; Kocevar, M.; Rizner, T.L.; Gobec, S.; Polanc, S. 2,3-diarylpropenoic acids as selective non-steroidal inhibitors of type-5 17?-hydroxysteroid dehydrogenase (AKR1C3) (2013), Eur. J. Med. Chem., 62, 89-97.
[Zakharov 2010] Zakharov, V.; Lin, H.K.; Azzarello, J.; McMeekin, S.; Moore, K.N.; Penning, T.M.; Fung, K.M. Suppressed expression of type 2 3alpha/type 5 17beta-hydroxysteroid dehydrogenase (AKR1C3) in endometrial hyperplasia and carcinoma (2010), Int. J. Clin. Exp. Pathol., 3, 608-617.
[Miller 2012] Miller, V.L.; Lin, H.K.; Murugan, P.; Fan, M.; Penning, T.M.; Brame, L.S.; Yang, Q.; Fung, K.M. Aldo-keto reductase family 1 member C3 (AKR1C3) is expressed in adenocarcinoma and squamous cell carcinoma but not small cell carcinoma (2012), Int. J. Clin. Exp. Pathol., 5, 278-289.
[Brozic 2012] Brozic, P.; Turk, S.; Adeniji, A.O.; Konc, J.; Janezic, D.; Penning, T.M.; Lanisnik Rizner, T.; Gobec, S. Selective inhibitors of aldo-keto reductases AKR1C1 and AKR1C3 discovered by virtual screening of a fragment library (2012), J. Med. Chem., 55, 7417-7424.
[Byrns 2012] Byrns, M.C.; Mindnich, R.; Duan, L.; Penning, T.M. Overexpression of aldo-keto reductase 1C3 (AKR1C3) in LNCaP cells diverts androgen metabolism towards testosterone resulting in resistance to the 5alpha-reductase inhibitor finasteride (2012), J. Steroid Biochem. Mol. Biol., 130, 7-15.
[Latif 2011] Latif, S.A.; Shen, M.; Ge, R.S.; Sottas, C.M.; Hardy, M.P.; Morris, D.J. Role of 11beta-OH-C(19) and C(21) steroids in the coupling of 11beta-HSD1 and 17beta-HSD3 in regulation of testosterone biosynthesis in rat Leydig cells (2011), Steroids, 76, 682-689.
[Amano 2015] Amano, Y.; Yamaguchi, T.; Niimi, T.; Sakashita, H. Structures of complexes of type 5 17beta-hydroxysteroid dehydrogenase with structurally diverse inhibitors: insights into the conformational changes upon inhibitor binding (2015), Acta Crystallogr. Sect. D, 71, 918-927.
[Djigoue 2013] Djigoue, G.B.; Kenmogne, L.C.; Roy, J.; Poirier, D. Synthesis of 3-spiromorpholinone androsterone derivatives as inhibitors of 17beta-hydroxysteroid dehydrogenase type 3 (2013), Bioorg. Med. Chem. Lett., 23, 6360-6362.
[Djigoue 2015] Djigoue, G.B.; Kenmogne, L.C.; Roy, J.; Maltais, R.; Poirier, D. Design, chemical synthesis and biological evaluation of 3-spiromorpholinone/3-spirocarbamate androsterone derivatives as inhibitors of 17beta-hydroxysteroid dehydrogenase type 3 (2015), Bioorg. Med. Chem., 23, 5433-5451.
[Skarydova 2014] Skarydova, L.; Hofman, J.; Chlebek, J.; Havrankova, J.; Kosanova, K.; Skarka, A.; Hostalkova, A.; Plucha, T.; Cahlikova, L.; Wsol, V. Isoquinoline alkaloids as a novel type of AKR1C3 inhibitors (2014), J. Steroid Biochem. Mol. Biol., 143, 250-258.
[Roy 2015] Roy, J.; Fournier, M.A.; Maltais, R.; Kenmogne, L.C.; Poirier, D. Reprint of in vitro and in vivo evaluation of a 3beta-androsterone derivative as inhibitor of 17beta-hydroxysteroid dehydrogenase type 3 (2015), J. Steroid Biochem. Mol. Biol., 153, 170-178.
[Cheng 2020] Cheng, Y.; Yang, Y.; Wu, Y.; Wang, W.; Xiao, L.; Zhang, Y.; Tang, J.; Huang, Y.D.; Zhang, S.; Xiang, Q. The curcumin derivative, H10, suppresses hormone-dependent prostate cancer by inhibiting 17beta-hydroxysteroid dehydrogenase type 3 (2020), Front. Pharmacol., 11, 637 .
[Yazawa 2020] Yazawa, T.; Imamichi, Y.; Uwada, J.; Sekiguchi, T.; Mikami, D.; Kitano, T.; Ida, T.; Sato, T.; Nemoto, T.; Nagata, S.; Islam Khan, M.R.; Takahashi, S.; Ushikubi, F.; Suzuki, N.; Umezawa, A.; Taniguchi, T. Evaluation of 17beta-hydroxysteroid dehydrogenase activity using androgen receptor-mediated transactivation (2020), J. Steroid Biochem. Mol. Biol., 196, 105493 .
[Ning 2017] Ning, X.; Yang, Y.; Deng, H.; Zhang, Q.; Huang, Y.; Su, Z.; Fu, Y.; Xiang, Q.; Zhang, S. Development of 17beta-hydroxysteroid dehydrogenase type 3 as a target in hormone-dependent prostate cancer therapy (2017), Steroids, 121, 10-16 .